CTP biosynthesis via de novo pathway in Methanocella arvoryzae (strain DSM 22066 / NBRC 105507 / MRE50)

Class: Pyrimidine metabolism

Sub-pathway: UDP from UMP (UMPK route)
Step 1 of 1: Uridylate kinase, gene pyrH (UNCMA_12040), UniProt Q0W3K6, EC 2.7.4.22
  UMP + ATP = UDP + ADP [RHEA:24400]
  Regulation: Inhibited by UTP.
  Location: Cytoplasm
  Function: Catalyzes the reversible phosphorylation of UMP to UDP.
  Evidence for the pathway: by sequence model
